SynGO synapse annotation of Scrib
GO-CAM causal activity model. Organism: Rattus norvegicus.
Rationale: Fig.1: "Scrib1 Interacts and Colocalizes with GluN2 Subunits" Fig.3: "Modification of Scrib1 Levels Affects Surface Expression of Endogenous GluN2A and GluN2B-Containing Receptors" Scrib1 is shown to regulate postsynaptic membrane neurotransmitter receptor levels. Fig.4: "The Loss of Scrib1 Stabilizes GluN2B and Increases GluN2A Internalization" term: 'regulation of postsynaptic neurotransmitter receptor endocytosis (GO:0099149)' This is strengthened in Fig.6 that shows interaction of Scrib1 wih the AP2 complex involved in clathin mediated endocytosis. Fig.6: "The Direct Interaction between Scrib1 and AP2 Is Necessary for Internalization of the Scribl1/GluN2 Complex" AP2 complex is involved in clathrin-mediated endocytosis. Fig.7: "Scrib1 Regulates the Level of Synaptic NMDARs at Schaffer Collaterals CA1 Pyramidal Cells Synapse" Demonstrates in vivo (slice recording) relevance for the in vitro (cell culture) observations. Overall: Experiments show that Scrib1 regulates the internalization and recycling of GluN2A and Glun2B in a differential manner depending on the activity state of the neuron.. Experimental description: - Cell culture of rat species: "All rats were Sprague-Dawley between embryonic day 18 (E18) and 10 weeks old at the time of experiments..." - Overexpressed protein is of human orgin: "Full-length human Scribble, cloned in pEGFP-C1, was generously provided by Prof. Ian Macara (UVA, Charlottesville, VA, USA)" - Annotation to rat species is made.
Gene products: Scrib

Annotated activities:
1. activity of Scrib [RNAi, cell-based assay, direct assay, over expression analysis, patch-clamp recording, wide-field fluorescence microscopy: PMID 25310985]
   part of: regulation of postsynaptic neurotransmitter receptor internalization (occurs in glutamatergic synapse (part of hippocampal formation)) [PMID 25310985]